Transcriptional and post-translational activation of AP-1
Hijacking of the AP-1 Signaling Pathway during Development of ATL. Hélène Gazon, et al. Front Microbiol. 2017;8:2686. PMC5775265, F2

Transcriptional and post-translational activation of AP-1. AP-1 activity is stimulated by external stimuli like growth factors or inflammatory cytokines and a complex network of kinase such as mitogen-activated protein kinases (MAPKs) of the extracellular-signal regulated kinase (ERK), p38, and JUN amino-terminal kinase (JNK) families. Posttranslational phosphorylation by various kinases regulates AP-1 activity, which includes its transactivating potential, DNA-binding capacity, and the stability of AP-1 components. GSK-3β, glycogen synthase kinase-3β; MAPKK, MAPK kinase; RSK2, ribosomal S6 kinase 2; TCF, ternary complex factor; SRE, serum-response element; TRE, TPA-responsive element; CRE, cAMP-response element; SIE, Sis-inducible element.

Text mining of the figure suggests these Mus musculus genes: Atf2, Jun, Fos
